# UxuR regulon

Organism: Marinomonas sp. MWYL1
Source: RegPrecise 3
Regulator type: Transcription factor
Regulation mode: repressor
Size: 9 genes in 3 operons
Method: comparative genomics reconstruction; positions are relative to the first gene's start codon

Regulated operons:
- uxuQ-uxuM-lfaA-uxaC-uxuB-uxuA. Sites: AATTTGGTCAACCAATCT at -112 (score 5.4); AAGTTAGTTGACCAAAAT at -90 (score 4.6). Genes: uxuQ (Mmwyl1_2783): predicted glucuronate TRAP transporter, small subunit; uxuM (Mmwyl1_2782): predicted glucuronate TRAP transporter, large subunit; lfaA (Mmwyl1_2781): Alpha-glucosidase (EC 3.2.1.20); uxaC (Mmwyl1_2780): Uronate isomerase (EC 5.3.1.12); uxuB (Mmwyl1_2779): D-mannonate oxidoreductase (EC 1.1.1.57); uxuA (Mmwyl1_2778): Mannonate dehydratase (EC 4.2.1.8).
- uxuP-uxuR. Sites: ATTTTGGTCAACTAACTT at -136 (score 4.4); AGATTGGTTGACCAAATT at -114 (score 5.6). Genes: uxuP (Mmwyl1_2784): predicted glucuronate TRAP transporter, periplasmic subunit; uxuR (Mmwyl1_2785): D-glucuronate repressor, GntR family.
- bglX. Site: TTAAAGGTGGACCAAATT at -163 (score 4.4). Genes: bglX (Mmwyl1_3059): Periplasmic beta-glucosidase precursor.

Biological process: Glucuronate utilization
Effector: Glucuronate
Regulator family: GntR/Others
Regulator locus tag: Mmwyl1_2785
Regulog: UxuR - Oceanospirillales/Alteromonadales
